A KEGG ortholog group

## Pathways
* Taste transduction (map04742)
* Carbohydrate digestion and absorption (map04973)

## Functional classification
* KEGG Orthology (KO) > Brite Hierarchies > Protein families: signaling and cellular processes > G protein-coupled receptors
* G protein-coupled receptors > Others > Chemoreception > Taste

Name of this ortholog: taste receptor type 1 member 2
KEGG ortholog K04625
Symbol: TAS1R2

## Genes in model organisms
* Homo sapiens (human): TAS1R2
* Mus musculus (house mouse): Tas1r2
* Rattus norvegicus (rat): Tas1r2

## Cross-references
* GO: 0008527
* TC: 9.A.14.7.4

## References
* Li X et al. Human receptors for sweet and umami taste. Proc Natl Acad Sci U S A 99:4692-6 (2002) doi:10.1073/pnas.072090199
